Pathway figure: A proposed protective mechanism mediated by the H19/let-7 axis
Paper: The H19/let-7 double-negative feedback loop contributes to glucose metabolism in muscle cells. Yuan Gao, et al. Nucleic Acids Res. 2014 Dec 16;42(22):13799-13811. PMC4267628, Figure 7
Candidate Homo sapiens genes, from OCR of the figure and alias matching: AKT2, PIK3CB, INSR, AKT1, PIK3CA, PIK3R4, PIK3R6, PIK3CG, AKT3, KHSRP, PIK3R3, PIK3CD, PIK3R5

Caption: A proposed protective mechanism mediated by the H19/let-7 axis. Under normal conditions in non-diabetic muscle there exists a homeostasis with high H19 and low let-7 availability. During acute hyperinsulinemia, the PI3K/AKT pathway is activated, causing let-7 level rise and rapid H19 degradation. Such H19 depletion and release of let-7 leads to temporal impairment of insulin signaling at later time points, thus preventing muscle cells from overdrawing glucose from the circulation.
